EC 1.14.14.24, vitamin D 25-hydroxylase (SABIO-RK enzyme)
Other names: calciol,NADPH:oxygen oxidoreductase (25-hydroxylating); vitamin D2 25-hydroxylase; vitamin D3 25-hydroxylase; CYP2R1
Class: Oxidoreductases > Acting on paired donors with incorporation of molecular oxygen > With reduced flavin or flavoprotein as one donor, and incorporation of one atom of oxygen

Reactions measured:
- H+ + NADPH + O2 + Vitamin D3 <-> H2O + NADP+ + Calcidiol
- H+ + NADPH + O2 + Vitamin D2 <-> H2O + NADP+ + 25-Hydroxyvitamin D2